MNXR195051: serine C-palmitoyltransferase

Reaction: L-alanine + hexadecanoyl-CoA = CO2 + CoA + 1-deoxysphinganine
Not balanced or not checked.
Compounds:
- L-alanine (MNXM1105732; chebi:57972), C3H7NO2, charge 0, SMILES C[C@H]([NH3+])C(=O)[O-]
- hexadecanoyl-CoA (MNXM1106160; chebi:57379), C37H62N7O17P3S, charge -4, SMILES CCCCCCCCCCCCCCCC(=O)SCCNC(=O)CCNC(=O)[C@H](O)C(C)(C)COP(=O)([O-])OP(=O)([O-])OC[C@H]1O[C@@H](N2C=NC3=C2N=CN=C3N)[C@H](O)[C@@H]1OP(=O)([O-])[O-]
- CO2 (MNXM13; chebi:16526), CO2, charge 0, SMILES O=C=O
- CoA (MNXM727276; chebi:57287), C21H32N7O16P3S, charge -4, SMILES CC(C)(COP(=O)([O-])OP(=O)([O-])OC[C@H]1O[C@@H](N2C=NC3=C2N=CN=C3N)[C@H](O)[C@@H]1OP(=O)([O-])[O-])[C@@H](O)C(=O)NCCC(=O)NCCS
- 1-deoxysphinganine (MNXM82639; chebi:67109), C18H40NO, charge 1, SMILES CCCCCCCCCCCCCCC[C@@H](O)[C@H](C)[NH3+]
EC numbers: 2.3.1.50 (serine C-palmitoyltransferase)

The same reaction in each source database:
- SABIO-RK 15645: L-Alanine + Palmitoyl-CoA = Coenzyme A + CO2 + 1-Deoxysphinganine
